MNXR184545: reaction in the MetaNetX namespace

Reaction: 2'-hydroxy-beta-oxo-L-tyrosine-S-[NovH protein] = 3-amino-4,7-dihydroxycoumarin + ACP
Not balanced or not checked.
Compounds:
- 2'-hydroxy-beta-oxo-L-tyrosine-S-[NovH protein] (MNXM147699; metacycM:2-OH-beta-keto-Tyr-S-NovH), C23H33N4O12PS*2, charge 0, SMILES [*]N[C@@H](COP(=O)([O-])OCC(C)(C)[C@@H](O)C(=O)NCCC(=O)NCCSC(=O)[C@@H]([NH3+])C(=O)C1=CC=C(O)C=C1O)C([*])=O
- 3-amino-4,7-dihydroxycoumarin (MNXM6084; chebi:74156), C9H6NO4, charge -1, SMILES NC1=C(O)C2=CC=C([O-])C=C2OC1=O
- ACP (MNXM740696; seedM:cpd11493)

The same reaction in each source database:
- ModelSEED rxn42325: 2-OH-beta-keto-Tyr-S-NovH = H+ + 3-Amino-4,7-dihydroxycoumarin + ACP
